Organism: Homo sapiens
Source: DIANA-TarBase

Experimentally supported targets (93):
- ADGRF5 (adhesion G protein-coupled receptor F5)
- AGFG1 (ArfGAP with FG repeats 1)
- ALAS1 (5'-aminolevulinate synthase 1)
- ANK3 (ankyrin 3)
- ARHGAP28 (Rho GTPase activating protein 28)
- ARID4A (AT-rich interaction domain 4A)
- ATAD2B (ATPase family AAA domain containing 2B)
- ATP1B1 (ATPase Na+/K+ transporting subunit beta 1)
- ATP9A (ATPase phospholipid transporting 9A)
- B3GNT5 (UDP-GlcNAc:betaGal beta-1,3-N-acetylglucosaminyltransferase 5)
- BCAT2 (branched chain amino acid transaminase 2)
- BCDIN3D (BCDIN3 domain containing RNA methyltransferase)
- BCL10 (BCL10 immune signaling adaptor)
- BEX5 (brain expressed X-linked 5)
- BMI1 (BMI1 proto-oncogene, polycomb ring finger)
- BORCS7 (BLOC-1 related complex subunit 7)
- BTBD8 (BTB domain containing 8)
- BTF3L4 (basic transcription factor 3 like 4)
- CALU (calumenin)
- CAMK2D (calcium/calmodulin dependent protein kinase II delta)
- CCDC50 (coiled-coil domain containing 50)
- CDC42BPA (CDC42 binding protein kinase alpha)
- CDC50A (cell division cycle 50 P4-ATPase accessory subunit A)
- CDK5RAP2 (CDK5 regulatory subunit associated protein 2)
- CELF1 (CUGBP Elav-like family member 1)
- CHST9 (carbohydrate sulfotransferase 9)
- CLIP4 (CAP-Gly domain containing linker protein family member 4)
- CTSH (cathepsin H)
- DDX3Y (DEAD-box helicase 3 Y-linked)
- DLGAP4 (DLG associated protein 4)
- EFCAB14 (EF-hand calcium binding domain 14)
- ETF1 (eukaryotic translation termination factor 1)
- FAM193B (family with sequence similarity 193 member B)
- FUS (FUS DNA/RNA binding protein)
- G3BP2 (G3BP stress granule assembly factor 2)
- GIGYF2 (GRB10 interacting GYF protein 2)
- GNG12 (G protein subunit gamma 12)
- GOLGA4 (golgin A4)
- HMGCR (3-hydroxy-3-methylglutaryl-CoA reductase)
- HNRNPA1 (heterogeneous nuclear ribonucleoprotein A1)
- HSD17B12 (hydroxysteroid 17-beta dehydrogenase 12)
- HSPA14 (heat shock protein family A (Hsp70) member 14)
- KCNJ2 (potassium inwardly rectifying channel subfamily J member 2)
- KCTD18 (potassium channel tetramerization domain containing 18)
- KIF26B (kinesin family member 26B)
- KLF10 (KLF transcription factor 10)
- KLHL31 (kelch like family member 31)
- LANCL1 (LanC like glutathione S-transferase 1)
- LCORL (ligand dependent nuclear receptor corepressor like)
- LDLRAD3 (low density lipoprotein receptor class A domain containing 3)
- LMAN1 (lectin, mannose binding 1)
- MMAA (metabolism of cobalamin associated A)
- MYLIP (myosin regulatory light chain interacting protein)
- NFIX (nuclear factor I X)
- NRIP1 (nuclear receptor interacting protein 1)
- OGFRL1 (opioid growth factor receptor like 1)
- PCGF5 (polycomb group ring finger 5)
- PCMTD2 (protein-L-isoaspartate (D-aspartate) O-methyltransferase domain containing 2)
- PHF6 (PHD finger protein 6)
- PIP4K2B (phosphatidylinositol-5-phosphate 4-kinase type 2 beta)
- PLCB1 (phospholipase C beta 1)
- PLEKHB2 (pleckstrin homology domain containing B2)
- PPP6R3 (protein phosphatase 6 regulatory subunit 3)
- PRUNE2 (prune homolog 2 with BCH domain)
- PTEN (phosphatase and tensin homolog)
- PTER (phosphotriesterase related)
- RAB12 (RAB12, member RAS oncogene family)
- RAB22A (RAB22A, member RAS oncogene family)
- RGS5 (regulator of G protein signaling 5)
- RLF (RLF zinc finger)
- SESN3 (sestrin 3)
- SESTD1 (SEC14 and spectrin domain containing 1)
- SHROOM3 (shroom family member 3)
- SMG1 (SMG1 nonsense mediated mRNA decay associated PI3K related kinase)
- SNX14 (sorting nexin 14)
- SOD2 (superoxide dismutase 2)
- SPAG16 (sperm associated antigen 16)
- SPATA13 (spermatogenesis associated 13)
- SYNE1 (spectrin repeat containing nuclear envelope protein 1)
- TACC1 (transforming acidic coiled-coil containing protein 1)
- TAX1BP1 (Tax1 binding protein 1)
- TFPI (tissue factor pathway inhibitor)
- TIGD1 (tigger transposable element derived 1)
- TLE5 (TLE family member 5, transcriptional modulator)
- TMEM245 (transmembrane protein 245)
- TMEM33 (transmembrane protein 33)
- UBE2B (ubiquitin conjugating enzyme E2 B)
- UGP2 (UDP-glucose pyrophosphorylase 2)
- VMP1 (vacuole membrane protein 1)
- VPS26A (VPS26 retromer complex component A)
- ZNF146 (zinc finger protein 146)
- ZNF282 (zinc finger protein 282)
- ZNF461 (zinc finger protein 461)

microRNA: hsa-miR-4698
